Reactions and enzymes of one metabolic pathway
- aspartate-semialdehyde dehydrogenase (EC 1.2.1.11) [Saccharomyces cerevisiae S288C HOM2; Escherichia coli K-12 asd; Bacillus subtilis subsp. subtilis str. 168 asd]: L-aspartate 4-semialdehyde + phosphate + NADP+ = L-4-aspartyl phosphate + NADPH + H+
   note: natural substrates
   ids: KEGG R02291; MetaCyc ASPARTATE-SEMIALDEHYDE-DEHYDROGENASE-RXN; SABIO-RK 2255; BRENDA BR36772
- L-aspartate semialdehyde sulfurtransferase (EC 2.8.1.16): hydrogen sulfide + L-aspartate 4-semialdehyde + 2 reduced ferredoxin [iron-sulfur] cluster + 2 H+ = L-homocysteine + H2O + 2 oxidized ferredoxin [iron-sulfur] cluster
   note: natural substrates, generic, protein
   ids: MetaCyc RXN-19380; BRENDA BR52927
- aspartate kinase (EC 2.7.2.4) [Saccharomyces cerevisiae S288C HOM3; Escherichia coli K-12 thrA, metL, lysC; Arabidopsis thaliana AK1, AK2, AK3, AKHSDH1, AKHSDH2; Bacillus subtilis subsp. subtilis str. 168 dapG, lysC, yclM]: ATP + L-aspartate = ADP + 4-phospho-L-aspartate
   note: natural substrates
   ids: KEGG R00480; MetaCyc ASPARTATEKIN-RXN; SABIO-RK 912; BRENDA BR47827
-  (EC 2.1.1.M84): Coalpha-[alpha-(5-hydroxybenzimidazolyl)]-Cobeta-methylcob(III)amide-[MtrA protein] + L-homocysteine = Coalpha-[alpha-(5-hydroxybenzimidazolyl)]-cob(I)amide-[MtrA protein] + L-methionine + H+
   note: natural substrates, protein
   ids: MetaCyc RXN-21955
Gene names in square brackets are Swiss-Prot proteins with that EC number.

Pathway: L-methionine biosynthesis IV (MetaCyc pathway; reactions matched in BKMS-react)